One subsystem of Ankrah2021 - Genome scale metabolic model of Drosophila gut microbe Acetobacter pomorum (BioModels MODEL2002040003), a genome-scale metabolic model of Acetobacter pomorum: 9 reactions and 9 genes.

- Glycine + H+ + Succinyl-CoA → 5-Amino-4-oxopentanoate + CO2 + CoA in the cytoplasm. ALAS (EC 2.3.1.37), encoded by ApDm4_1846.
- 2 5-Amino-4-oxopentanoate → 2 H2O + H+ + Porphobilinogen in the cytoplasm. Porphobilinogen synthase (EC 4.2.1.24), encoded by ApDm4_1075.
- H2O + 4 Porphobilinogen → Hydroxymethylbilane + 4 Ammonium in the cytoplasm. Hydroxymethylbilane synthase (EC 2.5.1.61, 4.3.1.8), encoded by ApDm4_2517.
- Hydroxymethylbilane → H2O + Uroporphyrinogen III in the cytoplasm. Uroporphyrinogen-III synthase (EC 4.2.1.75), encoded by ApDm4_2516 or ApDm4_1542.
- 4 H+ + Uroporphyrinogen III → 4 CO2 + Coproporphyrinogen III in the cytoplasm. Uroporphyrinogen decarboxylase (uroporphyrinogen III) (EC 4.1.1.37), encoded by ApDm4_1887.
- 2 S-Adenosyl-L-methionine + Coproporphyrinogen III → 2 CO2 + 2 5'-Deoxyadenosine + 2 L-Methionine + Protoporphyrinogen IX in the cytoplasm. Oxygen Independent coproporphyrinogen-III oxidase (EC 1.3.98.3), encoded by ApDm4_2008.
- Coproporphyrinogen III + 2 H+ + O2 → 2 CO2 + 2 H2O + Protoporphyrinogen IX in the cytoplasm. Coproporphyrinogen oxidase (O2 required) (EC 1.3.3.3), encoded by ApDm4_2507.
- 4 H+ + Uroporphyrinogen I → 4 CO2 + Coproporphyrinogen I in the cytoplasm. UPPDC2b (EC 4.1.1.37), encoded by ApDm4_1887.
- 4 Fe2+ + 4 H+ + O2 → 4 Fe3+ + 2 H2O in the cytoplasm. Ferroxidase (EC 1.16.3.1), encoded by ApDm4_0341.

Genes: ApDm4_1846, ApDm4_1075, ApDm4_2517, ApDm4_2516, ApDm4_1542, ApDm4_1887, ApDm4_2008, ApDm4_2507, ApDm4_0341

Subsystem: Porphyrin and chlorophyll metabolism